XMP biosynthesis via salvage pathway in Shouchella clausii (strain KSM-K16) (Alkalihalobacillus clausii)

Class: Purine metabolism

Sub-pathway: XMP from xanthine
Step 1 of 1: Xanthine phosphoribosyltransferase, gene xpt (ABC1443), UniProt Q5WI27, EC 2.4.2.22
  XMP + diphosphate = xanthine + 5-phospho-alpha-D-ribose 1-diphosphate [RHEA:10800]
  Location: Cytoplasm
  Evidence for the pathway: by sequence model
